FANCD2 (Homo sapiens): relations recorded in Comparative Toxicogenomics Database
This database curates links between chemicals and genes. Its gene-to-gene pairs are inferred by rule, often only because both genes are linked to the same chemical, so the cited papers may not show a direct effect.

FANCD2 has its expression controlled by ATM [PMID 37483094]; CYP3A4 [PMID 33884520]; TP53 [PMID 36634904].
FANCD2 has its state changed by AQP7 [PMID 11972053, 32406909]; AQP9 [PMID 11972053, 19341753, 32406909]; AS3MT [PMID 28537708, 32406909]; CTSL [PMID 23968587, 32406909]; GSTO1 [PMID 16930657, 32406909]; OGA; PNP [PMID 12928150, 19248796, 32406909]; SLCO1B1 [PMID 16479312, 32406909].
FANCD2 is affected by 17beta-estradiol [PMID 19167446]; 2-palmitoylglycerol [PMID 37199045]; Aflatoxin B2 alpha [PMID 30157460]; Arsenic [PMID 32920123]; Arsenic Trioxide; Dasatinib [PMID 20579391]; Enterolactone [PMID 19167446]; FR900359 [PMID 37730182]; KU-55933 [PMID 29705383]; N(alpha)-methyl-L-tryptophan [PMID 31054353]; N-Nitrosopyrrolidine [PMID 32234424]; Resveratrol [PMID 19167446, 23557933]; SB 203580 [PMID 24124520]; acetaldehyde [PMID 18482162]; acrolein [PMID 32699268]; aflatoxin B1 [PMID 30157460]; all-trans-retinoic acid [PMID 20530235, 33167477]; alpha-pinene [PMID 32699268]; arsenite(3-) [PMID 32406909]; benzo[a]pyrene [PMID 20064835, 22228805, 30157460, 32234424]; benzo[a]pyrene diol epoxide I [PMID 20382639]; bis(2-chloroethyl) sulfide [PMID 25102026]; bis(2-ethylhexyl) phthalate [PMID 31163220]; bisphenol A [PMID 25181051, 26982218, 29275510, 30816183, 32528016, 34947998]; bortezomib [PMID 19934314, 21917757].
FANCD2 is affected by butanal [PMID 26079696]; calcitriol [PMID 21592394]; cannabidiol [PMID 36519830]; carbamazepine [PMID 25979313]; carmustine [PMID 17221219]; chromium(6+) [PMID 16893675]; cisplatin [PMID 21324906, 27594783]; coumarin [PMID 35688186]; coumestrol [PMID 19167446]; crocidolite asbestos [PMID 29523930]; curcumin [PMID 24124520]; cyclosporin A [PMID 25562108]; digitoxin [PMID 24124520]; digoxin [PMID 24124520]; dioxygen [PMID 26516004, 28472268]; doxorubicin [PMID 27181935, 30031762, 36634904]; endosulfan [PMID 29705383, 30090376]; enzyme inhibitor [PMID 23301498]; ethanol [PMID 18482162]; folic acid [PMID 24657277]; formaldehyde [PMID 23649840]; ivermectin [PMID 32959892]; lead(0) [PMID 28903495]; leflunomide [PMID 28988120]; methotrexate [PMID 24657277].
FANCD2 is affected by methylarsonic acid; mitomycin C [PMID 24124520, 26208482]; nickel dichloride [PMID 28472268]; nitrogen mustard [PMID 27342729]; ouabain [PMID 24124520]; ozone [PMID 32699268]; paracetamol [PMID 22230336, 29067470]; pentanal [PMID 26079696]; phenethyl isothiocyanate [PMID 26678675]; propanal [PMID 26079696]; ribonucleotide; rotenone [PMID 18191903]; silicon dioxide [PMID 25895662]; sodium arsenite [PMID 29301061]; sunitinib [PMID 31533062]; temozolomide [PMID 17221219]; testosterone [PMID 21592394]; troglitazone [PMID 19140230]; urethane [PMID 28818685]; valproic acid [PMID 28001369]; volatile organic compound [PMID 32699268].
FANCD2 is in a complex with G3BP1.